Organism: Clostridium botulinum A str. ATCC 3502
Source: RegPrecise 3
Regulator type: RNA regulatory element
Size: 6 genes in 3 operons
Method: comparative genomics reconstruction; positions are relative to the first gene's start codon

Regulated operons:
- ribD-ribE-ribBA-ribH. Element: ATGAATCCTTCAGGG... at -343 (score 106.8). Genes: ribD (CBO2866): Diaminohydroxyphosphoribosylaminopyrimidine deaminase (EC 3.5.4.26) / 5-amino-6-(5-phosphoribosylamino)uracil reductase (EC 1.1.1.193); ribE (CBO2865): Riboflavin synthase alpha chain (EC 2.5.1.9); ribBA (CBO2864): 3,4-dihydroxy-2-butanone 4-phosphate synthase / GTP cyclohydrolase II (EC 3.5.4.25); ribH (CBO2863): 6,7-dimethyl-8-ribityllumazine synthase (EC 2.5.1.9).
- ribB. Element: GTATCCTTCAGGGTT... at -366 (score 111.8). Genes: ribB (CBO2921): 3,4-dihydroxy-2-butanone 4-phosphate synthase.
- ribU. Element: AATATCTTCAGGGCG... at -211 (score 121). Genes: ribU (CBO0178): Substrate-specific component RibU of riboflavin ECF transporter.

Regulon: FMN regulon
Biological process: Riboflavin biosynthesis
Effector: Flavin mononucleotide
Regulator family: RF00050
Regulog: FMN - Clostridiaceae
